hsa-miR-508-5p
Homo sapiens, DIANA-TarBase

Experimentally supported targets (67):
AFG2A, AGFG1, AHNAK, ALCAM, AMOTL2, ANKHD1-EIF4EBP3, APBB2, ATP2A2, ATP2B1, B4GALT5, BZW1, CAMK2N1, COPA, DOCK10, DYNC1H1, EIF4G2, EXOC2, FAR1, FARSB, FLI1, FNDC3A, FOSL2, FOXK1, G3BP1, H2AX,
HJURP, HUWE1, IREB2, ISG20L2, KHDC4, LRIG1, MAP3K20, MAP3K7, MFSD2A, MKI67, MME, NAT9, NEK7, PALM2AKAP2, PLIN3, PLS3, PPP4R2, PPP4R4, RPN1, S100A16, SIX4, SLC20A1, SNHG32, SON, ST6GALNAC6,
STAG1, TGFBR2, TMBIM6, TOP2A, TRIB1, TSPYL1, UBE2Q1, UBR3, UGCG, USP22, USP24, USP9X, WNT5A, ZBTB11, ZFAND3, ZFP36L1, ZNF83
